iHN637: Teichoic acid biosynthesis
Organism: Clostridium ljungdahlii DSM 13528
2 reactions.

- CTP + Glycerol 3-phosphate + H+ => CDPglycerol + Diphosphate in the cytosol. Glycerol-3-phosphate cytidylyltransferase (EC 2.7.7.39), no gene assigned. Rhea 13361, 13364; KEGG R00856; MetaNetX MNXR99872.
- 25 D-Alanine + 25 ATP + 25 CDPglycerol + UDP-N-acetyl-D-mannosamine => 25 AMP + 25 CMP + 26 H+ + 25 Diphosphate + Glycerol teichoic acid (n=25), unlinked, D-ala (specific CL) + UDP in the cytosol. Glycerol techoic acid synthesis (D-ala, n=25), no gene assigned. MetaNetX MNXR143410.